CSAG3 (Homo sapiens): relations recorded in Comparative Toxicogenomics Database

CSAG3 is affected by 2-palmitoylglycerol [PMID 37199045]; S-(1,2-dichlorovinyl)-L-cysteine [PMID 35811015]; atrazine [PMID 22378314]; lipopolysaccharide [PMID 35811015].